Organism: Rattus norvegicus
Source: PhosphoSitePlus regulatory sites

Modified sites with a known effect (1):
- S19 phosphorylation: TPSGSRMsTEASARP | process: cytoskeletal reorganization | PMID 12119357

Protein: Dctn1 (dynactin subunit 1)
Protein type: Microtubule-binding; Motility/polarity/chemotaxis; Motor
UniProt: P28023
